Causal activity model. Organism: Saccharomyces cerevisiae S288C.

1. acetyltransferase activator activity, enabled by ASF1 [direct assay: PMID 17320445]
   part of: DNA replication-dependent chromatin assembly [PMID 11412995]
   directly positively regulates (+) step 2 (RTT109 histone H3K56 acetyltransferase activity) [direct assay: PMID 17320445, PMID 23457193]

2. histone H3K56 acetyltransferase activity, enabled by RTT109 [direct assay: PMID 17320445]
   input: HHT1 [PMID 17320445]; HHT2 [PMID 17320445]
   occurs in: nucleus [PMID 15282802]
   part of: nucleosome assembly [PMID 18662540]
   provides input for step 4 (CPX-568 H3-H4 histone complex chaperone activity) [mutant phenotype: PMID 18662540]; step 3 (RTT106 H3-H4 histone complex chaperone activity) [mutant phenotype: PMID 18662540]

3. H3-H4 histone complex chaperone activity, enabled by RTT106 [direct assay: PMID 16157874]
   input: HHT1 [PMID 16157874]; HHT2 [PMID 16157874]
   occurs in: chromatin [PMID 18662540]
   part of: DNA replication-dependent chromatin assembly [PMID 18662540]
   is constitutively upstream of step 6 (HHT1 structural constituent of chromatin) [genetic interaction: PMID 18662540]; step 5 (HHT2 structural constituent of chromatin) [genetic interaction: PMID 18662540]

4. H3-H4 histone complex chaperone activity, enabled by CPX-568 [direct assay: PMID 18662540, PMID 28315523]
   input: HHT1 [PMID 18662540]; HHT2 [PMID 18662540]
   occurs in: chromatin [PMID 18662540]
   is constitutively upstream of step 6 (HHT1 structural constituent of chromatin) [mutant phenotype: PMID 28315523]; step 5 (HHT2 structural constituent of chromatin) [mutant phenotype: PMID 28315523]

5. structural constituent of chromatin, enabled by HHT2 [direct assay: PMID 11566884]
   occurs in: chromatin [PMID 18662540]
   part of: nucleosome organization [PMID 22737086]

6. structural constituent of chromatin, enabled by HHT1 [direct assay: PMID 11566884]
   occurs in: chromatin [PMID 18662540]
   part of: nucleosome organization [PMID 22737086]

Gene products: ASF1, CPX-568, HHT1, HHT2, RTT106, RTT109

Model: Replication-coupled nucleosome assembly with H3K56 acetylation (S. cerevisiae)